PYGO2 (Homo sapiens): relations recorded in Comparative Toxicogenomics Database
This database curates links between chemicals and genes. Its gene-to-gene pairs are inferred by rule, often only because both genes are linked to the same chemical, so the cited papers may not show a direct effect.

PYGO2 has its expression controlled by INS [PMID 28628672].
PYGO2 is affected by 17beta-estradiol [PMID 27026707]; 3-isobutyl-1-methyl-7H-xanthine [PMID 28628672]; FR900359 [PMID 37730182]; N,N-dimethylaniline [PMID 21291235]; Resveratrol [PMID 21291235, 23557933]; Vitamin E [PMID 19244175]; acrolein [PMID 32699268]; acrylamide [PMID 32763439]; alpha-pinene [PMID 32699268]; aristolochic acid A [PMID 33212167]; bisphenol A [PMID 28628672]; caffeine [PMID 35688186]; dexamethasone [PMID 28628672]; indometacin [PMID 28628672]; ozone [PMID 32699268]; potassium dichromate [PMID 23718831]; urethane [PMID 28818685]; volatile organic compound [PMID 32699268].